LASP1 (Homo sapiens): relations recorded in Comparative Toxicogenomics Database
Pathway Commons computed the links between genes from records about chemicals. Many just mean that two genes share a chemical or a treatment in the cited papers.

LASP1 has its expression controlled by FGF2 [PMID 37664457]; INS [PMID 28628672]; NAT10 [PMID 35877022].
LASP1 has its state changed by ABCC1 [PMID 12018890, 23052202, 26598702]; AQP9 [PMID 15336539, 16968895, 19100828, 23563754, 25953102, 26598702]; CSF3 [PMID 22940758, 26598702]; SLC2A1 [PMID 17064664, 26598702].
LASP1 is affected by 17beta-estradiol [PMID 22574217]; 2,2',4,4'-Tetrabromodiphenyl ether [PMID 31675489]; 2,4,6-tribromophenol [PMID 31675489]; 2,4-dibromophenyl 2,4,6-tribromophenyl ether [PMID 31675489]; 2-methylcholine [PMID 21179406]; 3,3',5,5'-tetrabromobisphenol A [PMID 31675489]; 3-isobutyl-1-methyl-7H-xanthine [PMID 28628672]; Aflatoxin B2 alpha [PMID 30157460]; Arsenic Trioxide [PMID 26598702]; Bisphenol B [PMID 34186270]; CH-223191 [PMID 28655636]; N(alpha)-methyl-L-tryptophan [PMID 31054353]; O-methyleugenol [PMID 32234424]; Rosiglitazone [PMID 19556978]; afimoxifene [PMID 16849584]; all-trans-retinoic acid [PMID 15498508, 16129123, 23830798]; aristolochic acid A [PMID 33212167]; benzo[a]pyrene [PMID 24464499, 30157460]; bis(2-ethylhexyl) phthalate [PMID 31163220]; bisphenol A [PMID 31601247, 35999755, 37664457]; bisphenol F [PMID 28628672, 34186270]; cadmium atom [PMID 23369406, 24376830]; caffeine [PMID 35688186]; calcium dichloride [PMID 25824407]; calycosin [PMID 24455688].
LASP1 is affected by chloropicrin [PMID 26352163]; copper(II) sulfate [PMID 19549813]; coumarin [PMID 35688186]; decabromodiphenyl ether [PMID 31675489]; dexamethasone [PMID 28628672]; doxorubicin [PMID 29385562, 29803840]; fulvestrant [PMID 31601247]; hydralazine [PMID 17183730]; hydroquinone [PMID 20021034]; indometacin [PMID 28628672]; ivermectin [PMID 32959892]; paracetamol [PMID 21420995, 26690555, 32479839, 33387578]; perfluorooctane-1-sulfonic acid [PMID 24301089]; perfluorooctanoic acid [PMID 26879310]; selenomethionine [PMID 17222674]; sunitinib [PMID 31533062]; tamibarotene [PMID 15498508]; valproic acid [PMID 17183730, 25979313, 29154799, 37505509]; vorinostat [PMID 20543569].